Organism: Homo sapiens
Source: DIANA-TarBase

Experimentally supported targets (118):
- HSPD1 (heat shock protein family D (Hsp60) member 1)
- PRPF8 (pre-mRNA processing factor 8)
- AHCYL2 (adenosylhomocysteinase like 2)
- SMAD5 (SMAD family member 5)
- EPAS1 (endothelial PAS domain protein 1)
- MARCHF7 (membrane associated ring-CH-type finger 7)
- QKI (QKI, KH domain containing RNA binding)
- DDX3X (DEAD-box helicase 3 X-linked)
- WNK1 (WNK lysine deficient protein kinase 1)
- LDHA (lactate dehydrogenase A)
- SASH1 (SAM and SH3 domain containing 1)
- DYNC1LI2 (dynein cytoplasmic 1 light intermediate chain 2)
- GNL1 (G protein nucleolar 1)
- TSPYL1 (TSPY like 1)
- PRRC2C (proline rich coiled-coil 2C)
- NAP1L1 (nucleosome assembly protein 1 like 1)
- STARD4 (StAR related lipid transfer domain containing 4)
- UBE2D1 (ubiquitin conjugating enzyme E2 D1)
- CDC50A (cell division cycle 50 P4-ATPase accessory subunit A)
- KMT5B (lysine methyltransferase 5B)
- CLDND1 (claudin domain containing 1)
- SEMA7A (semaphorin 7A (JohnMiltonHagen blood group))
- NAA40 (N-alpha-acetyltransferase 40, NatD catalytic subunit)
- CLIC4 (CLIC family member 4)
- CCN2 (cellular communication network factor 2)
- UAP1 (UDP-N-acetylglucosamine pyrophosphorylase 1)
- LARP1B (La ribonucleoprotein 1B)
- VCPIP1 (valosin containing protein interacting protein 1)
- TNRC18 (trinucleotide repeat containing 18)
- PHACTR2 (phosphatase and actin regulator 2)
- GPBP1L1 (GC-rich promoter binding protein 1 like 1)
- AHNAK (AHNAK nucleoprotein)
- MRPS30 (mitochondrial ribosomal protein S30)
- TIPRL (TOR signaling pathway regulator)
- GAPDH (glyceraldehyde-3-phosphate dehydrogenase)
- ZNF207 (zinc finger protein 207)
- PDZD11 (PDZ domain containing 11)
- SLC3A2 (solute carrier family 3 member 2)
- DHX9 (DExH-box helicase 9)
- MICOS13 (mitochondrial contact site and cristae organizing system subunit 13)
- TOMM7 (translocase of outer mitochondrial membrane 7)
- CRBN (cereblon)
- NF1 (neurofibromin 1)
- YDJC (YdjC chitooligosaccharide deacetylase homolog)
- TXNDC12 (thioredoxin domain containing 12)
- RCC2 (regulator of chromosome condensation 2)
- MAT2A (methionine adenosyltransferase 2A)
- ZNFX1 (zinc finger NFX1-type containing 1)
- KHSRP (KH-type splicing regulatory protein)
- PRMT5 (protein arginine methyltransferase 5)
- NUDT5 (nudix hydrolase 5)
- CALM2 (calmodulin 2)
- NUFIP2 (nuclear FMR1 interacting protein 2)
- MSH6 (mutS homolog 6)
- PPP4R3A (protein phosphatase 4 regulatory subunit 3A)
- RGMB (repulsive guidance molecule BMP co-receptor b)
- TMTC1 (transmembrane O-mannosyltransferase targeting cadherins 1)
- ARID5B (AT-rich interaction domain 5B)
- MIB1 (MIB E3 ubiquitin protein ligase 1)
- CSNK2A3 (casein kinase 2 alpha 3)
- KLHDC10 (kelch domain containing 10)
- FRS2 (fibroblast growth factor receptor substrate 2)
- USP22 (ubiquitin specific peptidase 22)
- NAMPT (nicotinamide phosphoribosyltransferase)
- CEMIP (cell migration inducing hyaluronidase 1)
- UBP1 (upstream binding protein 1)
- AP3M2 (adaptor related protein complex 3 subunit mu 2)
- ENC1 (ectodermal-neural cortex 1)
- IFI44L (interferon induced protein 44 like)
- NOTCH2 (notch receptor 2)
- GALNT1 (polypeptide N-acetylgalactosaminyltransferase 1)
- NOB1 (NIN1 (RPN12) binding protein 1 homolog)
- RBM15 (RNA binding motif protein 15)
- WAPL (WAPL cohesin release factor)
- TNRC6A (trinucleotide repeat containing adaptor 6A)
- LIF (LIF interleukin 6 family cytokine)
- BNIP2 (BCL2 interacting protein 2)
- PLGRKT (plasminogen receptor with a C-terminal lysine)
- PPP1R2 (protein phosphatase 1 regulatory inhibitor subunit 2)
- ATXN2 (ataxin 2)
- NLGN2 (neuroligin 2)
- SP2 (Sp2 transcription factor)
- H3C4 (H3 clustered histone 4)
- GRAMD1A (GRAM domain containing 1A)
- SEC24A (SEC24 homolog A, COPII component)
- PNN (pinin, desmosome associated protein)
- PPP1R18 (protein phosphatase 1 regulatory subunit 18)
- MORC2 (MORC family CW-type zinc finger 2)
- G3BP1 (G3BP stress granule assembly factor 1)
- GNG12 (G protein subunit gamma 12)
- FAM76B (family with sequence similarity 76 member B)
- RNF19A (ring finger protein 19A, RBR E3 ubiquitin protein ligase)
- SLC39A6 (solute carrier family 39 member 6)
- PCGF3 (polycomb group ring finger 3)
- LURAP1L (leucine rich adaptor protein 1 like)
- HELB (DNA helicase B)
- ZBTB20 (zinc finger and BTB domain containing 20)
- HIPK1 (homeodomain interacting protein kinase 1)
- IL12A (interleukin 12A)
- MARF1 (meiosis regulator and mRNA stability factor 1)
- TMEM33 (transmembrane protein 33)
- HNRNPDL (heterogeneous nuclear ribonucleoprotein D like)
- SLC16A1 (solute carrier family 16 member 1)
- KSR1 (kinase suppressor of ras 1)
- TMEM11 (transmembrane protein 11)
- WLS (Wnt ligand secretion mediator)
- H3C10 (H3 clustered histone 10)
- TNS3 (tensin 3)
- BAZ1B (bromodomain adjacent to zinc finger domain 1B)
- PRKACB (protein kinase cAMP-activated catalytic subunit beta)
- HERPUD2 (HERPUD family member 2)
- EEF2K (eukaryotic elongation factor 2 kinase)
- FBN2 (fibrillin 2)
- NDN (necdin, MAGE family member)
- CRLF3 (cytokine receptor like factor 3)
- IL6ST (interleukin 6 cytokine family signal transducer)
- MARCKS (myristoylated alanine rich protein kinase C substrate)
- MKNK2 (MAPK interacting serine/threonine kinase 2)

microRNA: hsa-miR-150-3p
